Phosphoribosylaminoimidazole carboxylase catalytic subunit (purE, PA5426); also called AIR carboxylase, AIRC

Organism: Pseudomonas aeruginosa PAO1
General function: Involved in 5-(carboxyamino)imidazole ribonucleotide mutase activity
Specific function: This subunit can alone transform AIR to CAIR, but in association with purK, which possesses an ATPase activity, an enzyme complex is produced which is capable of converting AIR to CAIR efficiently under physiological condition

Metabolites:
5-Amino-1-(5-phospho-D-ribosyl)imidazole-4-carboxylate; 5-carboxyamino-1-(5-phospho-D-ribosyl)imidazole; 5-Phosphoribosyl-5-carboxyaminoimidazole; N5-Carboxyaminoimidazole ribonucleotide

Gene Ontology:
Function: carbon-carbon lyase activity; carboxy-lyase activity; catalytic activity; lyase activity; phosphoribosylaminoimidazole carboxylase activity
Process: 'de novo' IMP biosynthetic process; cellular nitrogen compound metabolic process; IMP biosynthetic process; metabolic process; nitrogen compound metabolic process; nucleobase, nucleoside and nucleotide metabolic process; nucleobase, nucleoside, nucleotide and nucleic acid metabolic process; nucleoside phosphate metabolic process; nucleotide metabolic process; purine nucleoside monophosphate biosynthetic process; purine nucleotide biosynthetic process; purine nucleotide metabolic process; purine ribonucleoside monophosphate biosynthetic process